# ykkC-yxkD regulon

Organism: Oceanobacillus iheyensis HTE831
Source: RegPrecise 3
Regulator type: RNA regulatory element
Size: 2 genes in 1 operons
Method: comparative genomics reconstruction; positions are relative to the first gene's start codon

Regulated operons:
- ykkC-ykkD. Element: CGTAAATACTTTCTA... at -209 (score 90.7). Genes: ykkC (OB3264): Quaternary ammonium compound-resistance protein sugE; ykkD (OB3263): Quaternary ammonium compound-resistance protein sugE.

Biological process: Multidrug resistance
Regulator family: RF00442
Regulog: ykkC-yxkD - Bacillales
